Reaction: GDP-L-fucose + G13058 <=> GDP + G13059
KEGG reaction R09324

Equation:
GDP-L-fucose + G13058 <=> GDP + G13059

Pathways:
Various types of N-glycan biosynthesis (map00513)
Metabolic pathways (map01100)

Enzymes:
(EC 2.4.1.-)

Orthologs:
alpha-1,3-fucosyltransferase (FUT-1, FucTC, K14464)
